Text mining of the figure suggests these Homo sapiens genes: ACTA1, ACTA2, ACTB, ACTC1, ACTG1, ACTG2, PDLIM5, RHO, RHOD, RHOA, RHOB, RHOC, RASA1, RGS6, TNFSF14, MYH14, MYO6, MYO10, MYO16, MYO19, MYH1, MYH10, MYH11, MYH13, MYH15, MYH16, MYH2, MYH3, MYH4, MYH6, MYH7, MYH7B, MYH8, MYH9, MYO1A, MYO1B, MYO1C, MYO1D, MYO1E, MYO1F, MYO1G, MYO1H, MYO3A, MYO3B, MYO5A, MYO5B, MYO5C, MYO7A, MYO7B, MYO9A, MYO9B, MYO15A, MYO15B, MYO18A, MYO18B, MYL1, MYL3, MYL4, MYL6, MYL6B, MYL10, MYL12A, MYL12B, MYL2, MYL5, MYL7, MYL9, MYL11

Caption: A Simplified View of Rho Kinase Involved Metabolic Pathway.
Paper: Use of Rho kinase Inhibitors in Ophthalmology: A Review of the Literature. Majid Moshirfar, et al. Med Hypothesis Discov Innov Ophthalmol. 2018 Fall;7(3):101-111. PMC6205677, F1
Pathway figure: Rho Kinase Involved Metabolic Pathway
